MNXR197390: R07908

Reaction: Cyanidin 5-O-glucoside = IdB 1027
Not balanced or not checked.
Compounds:
- Cyanidin 5-O-glucoside (MNXM1370294; seedM:cpd15014), C21H20O11, charge 0, SMILES O=C1C=C2OC(C3=CC=C(O)C(O)=C3)=C(O)C=C2C(O[C@@H]2O[C@H](CO)[C@@H](O)[C@H](O)[C@H]2O)=C1
- IdB 1027 (MNXM1372543; seedM:cpd03502), C15H9O6, charge -1, SMILES O=C1C=C([O-])C2=CC(=O)C(C3=CC=C(O)C(O)=C3)OC2=C1
EC numbers: 2.4.1.-

The same reaction in each source database:
- ModelSEED rxn07698 (R07908): IdB 1027 = Cyanidin 5-O-glucoside
